Relations of Homo sapiens PFAS in PathBank, through Pathway Commons
These relations were computed from reaction records, so a cited paper may support only one of the underlying steps.

PFAS catalyses a step that follows the step catalysed by ASNS; SLC1A5 [PMID 8110788, 8702519, 10698697, 18388293].
PFAS catalyses a step that precedes the step catalysed by ABAT [PMID 8110788]; ASNS; EPRS1 [PMID 8110788, 8188258, 18388293]; FPGS [PMID 1409616, 8110788, 8662720, 18388293]; FTCD; GAD1 [PMID 8110788, 10673368, 14691540, 16759710, 17767149, 18388293]; GCLC [PMID 7826375, 8110788, 9675072, 10515893, 10733484, 12663448 and 2 more]; GCLM [PMID 7826375, 8110788, 9675072, 10515893, 10733484, 12663448 and 2 more]; GOT1 [PMID 7460273, 8110788, 27827456]; GOT2; GPT [PMID 1931970, 8110788, 9119391, 11863375, 18388293]; GPT2 [PMID 8110788, 11863375]; TAT.